Pentose and glucuronate interconversion in Moorella thermoacetica (strain ATCC 39073 / JCM 9320)

Class: Carbohydrate metabolism

Member: Mannonate dehydratase, gene uxuA (Moth_0430), UniProt Q2RLC8, EC 4.2.1.8
  D-mannonate = 2-dehydro-3-deoxy-D-gluconate + H2O [RHEA:20097]
  Cofactors: Fe(2+), Mn(2+)
  Evidence for the pathway: by sequence model
